An enzyme

Reaction:
- trithionate + H2O = thiosulfate + sulfate + 2 H+

Reactions in KEGG:
- Trithionate + H2O <=> Thiosulfate + Sulfate (R01930)

Substrates:
- trithionate; H2O

Products:
- thiosulfate; sulfate; H+

Pathways:
- Sulfur metabolism (map00920)
- Metabolic pathways (map01100)
- Microbial metabolism in diverse environments (map01120)

The enzyme described above: trithionate hydrolase
EC 3.12.1.1
Class: Hydrolases > Acting on sulfur-sulfur bonds > Acting on sulfur-sulfur bonds (only sub-subclass identified to date)
Systematic name: trithionate thiosulfohydrolase

History:
- EC 3.12.1.1 created 1990

References:
- Lu W-P and Kelly DP. Cellular location and partial purification of the 'thiosulphate-oxidizing enzyme' and 'trithionate hydrolase' from Thiobacillus tepidarius. J Gen Microbiol 134:877-885 (1988)
- Trudinger PA. The metabolism of trithionate by Thiobacillus X. Aust J Biol Sci 17:459-468 (1964)
